Possible Homo sapiens genes, matched automatically to the figure's text: STAT3, SMAD2, TRPC6

Caption: Deregulation of TRPC6-involved signalling pathways in hepatocellular carcinoma metastasis and drug resistance. Schema of key actors involved in the retrograde signalling pathway from mitochondria to nucleus that promote HCC metastasis and drug resistance. TGFβ can stimulate the activation of the TRPC6/NCX1 complex to increase cytosolic Ca2+ concentration. At the same time, TGFβ ligands activate their receptor complexes. Both Ca2+ concentration increase and TGFβ receptor activation stimulate the phosphorylation of Smad2, leading to the transcriptional upregulation of EMT-related genes that promote HCC metastasis, and of NCX1 and TRPC6 that create a positive feedback loop. The TRPC6-mediated high level of cytosolic Ca2+ can also induce the phosphorylation of STAT3, thus stimulating Twist/HIF-1α/H2A.X-related MDR mechanisms. Figure created with BioRender.com (accessed on 20 January 2022).
Paper: Ca2+ Transportome and the Interorganelle Communication in Hepatocellular Carcinoma. Hong-Toan Lai, et al. Cells. 2022 Mar;11(5):815. PMC8909868, F3
Pathway figure: Ca2+ Transportome and the Interorganelle Communication in Hepatocellular Carcinoma
